Possible Homo sapiens genes, matched automatically to the figure's text: LRP6, LRP5, APC, CTNNB1, GSK3B, FRAT2, RELA, SOCS1, IRAK1, TRAF6, KDM2A, ZBTB16, RNF11

Caption: miRNAs regulation of key factors in cellular pathways involved in DCU healing. Left: Wnt/β‐catenin pathway. Wnt1 protein binds Frizzled and LRP5/6, and then this conjugate phosphorylates dishevelled (DSH) and inhibits GSK3β activity, which later inhibits the accumulation of un‐phosphorylated molecules of β‐catenin and make β‐catenin move into the nucleus of cells. This signalling pathway is then activated when β‐catenin binds to the transcription factor TCF. miR‐233‐3p, together with target genes DDK3, AXIN2, and FRAT2, promotes the proliferation and angiogenesis of fibroblasts and macrophages during wound healing and accelerates wound healing by regulating the activated Wnt/β‐catenin signal pathway. Right: NF‐κB pathway. Both canonical and non‐canonical NF‐κB pathways are activated through similar mechanisms. The canonical pathway suppresses the NF‐κB signal via IκB molecules. In the process of chronic wound healing, when the external signalling molecule stimulates the NF‐κB signal pathway, the intracellular NF‐κB molecule binds with the IκB complex. Under the action of phosphorylase kinase, the IκB complex is phosphorylated, thus releasing the active NF‐κB molecule from phosphorylated IκB. At the same time, the phosphorylated IκB is degraded and the NF‐κB molecules enter the nucleus through TLR‐4, which leads to activation of NF‐κB target genes IL‐6, TNF‐α, IL‐1β, and IMP‐2. Thus, when miRNAs and mRNA act on the target genes of activated NF‐κB, the inflammatory reaction, immune response, and cell proliferation process during wound healing are regulated, and the wound healing is accelerated
Paper: Exploring microRNAs in diabetic chronic cutaneous ulcers: Regulatory mechanisms and therapeutic potential. Xuqiang Nie, et al. Br J Pharmacol. 2020 Sep;177(18):4077-4095. PMC7443474, F2
Pathway figure: Exploring microRNAs in diabetic chronic cutaneous ulcers: Regulatory mechanisms and therapeutic potential
